# Chorionic gonadotropin hormone complex
Organism: Homo sapiens
Complex Portal accession: CPX-748
Also called: Choriogonadotropin
Assembly: Heterodimer

Glycoprotein hormone secreted by the placenta during the early weeks of pregnancy. It stimulates the ovarian corpus luteum to produce progesterone until the placenta itself acquires the ability to produce this pregnancy sustaining steroid. A member of the family of pituitary glycoprotein hormones that play key roles in human fertility.

Properties: Each chain is folded into three looped-out pairs of extended strands that are characteristically bridged by disulfide bonds.

Gene Ontology: pituitary gonadotropin complex (GO:0061696); hormone activity (GO:0005179); hormone-mediated signaling pathway (GO:0009755); hormone receptor binding (GO:0051427)

Components:
1. CGA (Glycoprotein hormones alpha chain, UniProt P01215), 1 copy
2. CGB3 (Choriogonadotropin subunit beta 3, UniProt P0DN86), 1 copy

PDB structures: 1HCN, 1HRP
Evidence: physical interaction evidence used in manual assertion (ECO:0000353); intact:EBI-16210354
References: PMID 7922031